Tight Control of Non-Canonical TGFB Pathways and MicroRNAs Downregulates Nephronectin in Podocytes
A Tight Control of Non-Canonical TGF-β Pathways and MicroRNAs Downregulates Nephronectin in Podocytes. Nina Sopel, et al. Cells. 2022 Jan;11(1):149. PMC8750045, F1

Illustration of canonical and non-canonical TGF-β pathways and the respective inhibitors used for the blockade of separate parts of the pathways. TGF-β signaling is intracellularly mediated via a canonical, SMAD2- and SMAD3-dependent pathway or different non-canonical pathways, which signal via different routes, namely the Rho-ROCK, NFkB, PI3K-AKT-mTOR, and MAP-kinase pathways via JNK or p53 and Ras-Raf-MEK-ERK. Each signaling arm facilitates different reactions in the cell, such as proliferation, cell survival, epithelial-to-mesenchymal transition (EMT), or protein synthesis (adapted from []).

Candidate Homo sapiens genes, from OCR of the figure and alias matching: SMAD2, SMAD3, SMAD4, RHOA, TRAF4, TRAF6, MTOR, MAP3K7
Candidate Mus musculus genes, from OCR of the figure and alias matching: Smad2, Smad3, Smad4, Tgfbr2, Rhoa, Traf4, Traf6, Mtor, Map3k7, ras
